Pathway figure: Unified divergent strategy towards the total synthesis of the three sub-classes of hasubanan alkaloids
Paper: Unified divergent strategy towards the total synthesis of the three sub-classes of hasubanan alkaloids. Guang Li, et al. Nat Commun. 2021;12:36. PMC7782686, F2

Caption: a Pathway a: formation of C5-N bond for the synthesis of sinoracutine (9) of sub-group D; b Pathway b: formation of C14-N bond for the synthesis of (-)-cepharamine (4) of sub-group B; c Pathway c: formation of C6-N bond for the synthesis of (-)-cepharatines A (5) and C (6) of sub-group C.
